EC 4.2.3.117: (-)-camphene synthase

Class: Lyases (EC 4.-.-.-) > Carbon-oxygen lyases (EC 4.2.-.-) > Acting on phosphates (EC 4.2.3.-)
Reaction catalysed:
- (2E)-geranyl diphosphate = (1S,4R)-camphene + diphosphate
Rhea reactions: (2E)-geranyl diphosphate = (1S,4R)-camphene + diphosphate (RHEA:25484)
Comments:
- (-)-Camphene is the major product in Abies grandis (grand fir) with traces of other monoterpenoids.
- In Pseudotsuga menziesii (Douglas-fir) there are about equal parts of (-)-camphene and (-)-alpha-pinene with traces of four other monoterpenoids.
- In Solanum lycopersicum (tomato) tricyclene, beta-myrcene, limonene, and traces of several other monoterpenoids are also formed.
- See also EC 4.2.3.15, EC 4.2.3.16, EC 4.2.3.119 and EC 4.2.3.105.
- Formerly EC 4.2.3.n4.
Cofactors recorded on its proteins: Mg(2+) (3), Mn(2+) (3), K(+) (1)
Pathways recorded on its proteins:
- Terpene metabolism; oleoresin biosynthesis (2)
- Secondary metabolite biosynthesis; terpenoid biosynthesis (2)

Swiss-Prot proteins (3 in 3 organisms):
- Abies grandis (Grand fir) (Pinus grandis): ag6 (Q948Z0)
- Pinus contorta (Shore pine) (Lodgepole pine): TPS-(-)camp/(+)Apin1 (R9QMY8)
- Solanum lycopersicum (Tomato) (Lycopersicon esculentum): TPS3 (G1JUH1)
